# lpp, murein lipoprotein (Escherichia coli K-12)

Lipid-related gene in the LIPID MAPS Proteome Database (LMP007725). Gene ID 946175. UniProt P69776.

Synonyms: ECK1673; JW1667; mlpA; mulI
Summary: Lpp binds peptidoglycan, one third has a covalent bond to murein. [More information is available at EcoGene: EG10544]. Lpp, the major lipoprotein, is one of the most abundant proteins in Escherichia coli and is necessary for the stabilization and integrity of the bacterial cell envelope . [More information is available at EcoCyc: EG10544].
Function: Interacts with the peptidoglycan both covalently and noncovalently. This interaction contributes to the maintenance of the structural and functional integrity of the cell envelope.
Similarity: Belongs to the Lpp family. {ECO:0000305}.
Subcellular Location: Cell outer membrane; Lipid-anchor. Cell outer membrane; Peptidoglycan-anchor. Note=Found in the inner leaflet of the outer membrane. Targeted by the SRP/Sec/YidC pathway.
Subunit: Homotrimer. Seems to interact with TolB, Pal and TonB. Has been isolated from outer membrane preparations as an approximately 87 kDa complex, suggesting it also forms larger complexes. {ECO:0000269 PubMed:10843861, ECO:0000269 PubMed:16079137, ECO:0000269 PubMed:3013869}.
GO function: identical protein binding (IPI); lipid binding (NAS); peptidoglycan binding (TAS)
GO process: lipid modification (IMP)
GO component: cell outer membrane (NAS); integral component of cell outer membrane (IDA); membrane (IDA)
Domains: Lipoprotein_leucine-zipper_dom; Murein-lipoprotein